# DNA excision
Organism: Homo sapiens
Source: UniProt keyword, keyword

Members (5):
- EXO1, POLD1, POLD2, POLD3, POLD4